References for The Anionophoric Marine Alkaloid Tambjamine (AMAT) Family (TC 2.B.29)

Gale, P.A., J.T. Davis, and R. Quesada. (2017). Anion transport and supramolecular medicinal chemistry. Chem Soc Rev 46: 2497-2519.
Hernando, E., V. Soto-Cerrato, S. Cortés-Arroyo, R. Pérez-Tomás, and R. Quesada. (2014). Transmembrane anion transport and cytotoxicity of synthetic tambjamine analogs. Org Biomol Chem 12: 1771-1778.
Iglesias Hernández, P., D. Moreno, A.A. Javier, T. Torroba, R. Pérez-Tomás, and R. Quesada. (2012). Tambjamine alkaloids and related synthetic analogs: efficient transmembrane anion transporters. Chem Commun (Camb) 48: 1556-1558.
Saggiomo, V., S. Otto, I. Marques, V. Félix, T. Torroba, and R. Quesada. (2012). The role of lipophilicity in transmembrane anion transport. Chem Commun (Camb) 48: 5274-5276.
Soto-Cerrato, V., P. Manuel-Manresa, E. Hernando, S. Calabuig-Fariñas, A. Martínez-Romero, V. Fernández-Dueñas, K. Sahlholm, T. Knöpfel, M. García-Valverde, A.M. Rodilla, E. Jantus-Lewintre, R. Farràs, F. Ciruela, R. Pérez-Tomás, and R. Quesada. (2015). Facilitated Anion Transport Induces Hyperpolarization of the Cell Membrane That Triggers Differentiation and Cell Death in Cancer Stem Cells. J. Am. Chem. Soc. 137: 15892-15898.